MNXR132622: protein-serine/threonine phosphatase

Reaction: p-cyclin_cdc2 + phosphate = p-cyclin_cdc2-p + H2O
Not balanced or not checked.
Compounds:
- p-cyclin_cdc2 (MNXM163877; sabiorkM:29840)
- phosphate (MNXM9; chebi:43474), HO4P, charge -2, SMILES [H]OP(=O)([O-])[O-]
- p-cyclin_cdc2-p (MNXM163878; sabiorkM:29842)
- H2O (WATER; mnx:WATER), H2O, charge 0, SMILES [H]O[H]
EC numbers: 3.1.3.16 (protein-serine/threonine phosphatase)

The same reaction in each source database:
- SABIO-RK 14098: H2O + p-cyclin_cdc2-p = Phosphate + p-cyclin_cdc2
